Candidate Homo sapiens genes, from OCR of the figure and alias matching: NLRP1, NLRP4, NLRP3, AIM2, GSDMD, GSDME, GZMB, GSDMB, GZMA, TNF, GSDMC
Candidate Mus musculus genes, from OCR of the figure and alias matching: Nlrp3, Aim2, Gsdmd, Gsdme, Gzmb, Gzma, Tnf, Gsdmc

Caption: The main molecular mechanism of pyroptosis. In the caspase-1-dependent canonical inflammasome pathway, various inflammasomes are stimulated by cellular signals (such as PAMPs and DAMPs), which activate the inflammasomes and caspase-1. The activated caspase-1 cleaves GSDMD and pro-IL-1β/pro-IL-18, and finally mature IL-1β and IL-18 flow out of the GSDMD pore formed by the N-GSDMD oligomerization. In the caspase-4/5/11-dependent noncanonical inflammasome pathway, cytosolic LPS directly activates caspase-4/5/11, and the corresponding activated caspases will cleave GSDMD and eventually trigger pyroptosis. In the caspase-3-mediated pathway, chemotherapy drugs can directly activate caspase-3/GSDME-mediated pyroptosis. And molecular targeted therapies will elicit mitochondrial dysfunction and activate caspase-9, which eventually promote caspase-3/GSDME-mediated pyroptosis. In addition, the stimulation of high bile acid levels can result in MPT, then promoting Apaf-1/caspase-4/11 pyroptosome assembly, and ultimately causing caspase-3/GSDME-dependent pyroptosis. Caspase-3 can also be activated via caspase-8 when death ligands/receptors are stimulated. In the caspase-8-mediated pathway, in the response to LPS (such as Yersinia), the inhibition of TAK1/IKK complex activates caspase-8, and then triggers GSDMD-mediated pyroptosis. Moreover, under hypoxic conditions, PD-L1 binds to p-Stat3 in the nucleus, converting TNF-α-induced apoptosis into caspase-8/GSDMC-mediated pyroptosis. Besides, the metabolite α-KG can increase ROS production, promoting the assembly of DR6/pro-caspase-8/GSDMC receptosome, and activated caspase-8 cleaves GSDMC, leading to pyroptosis. In granzyme-mediated pathway, the CAR T cells rapidly activate caspase-3 by releasing GzmB, then GSDME-mediated pyroptosis is induced, and GzmB can directly act on GSDME. The GzmA derived by NK cells and lymphocytes could cleave GSDMB to result in pyroptosis.
Paper: Regulation of Pyroptosis by ncRNA: A Novel Research Direction. Liyuan Gao, et al. Front Cell Dev Biol. 2022;10:840576. PMC8995973, F2
Pathway figure: Pyroptosis by ncRNA: A Novel Research Direction
